Pathway figure: The pathway of protein synthesis and degradation in the cell
Paper: Chemical Chaperone and Inhibitor Discovery: Potential Treatments for Protein Conformational Diseases. Jian-Hua Zhao, et al. Perspect Medicin Chem. 2007;1:39-48. PMC2754919, F1

Caption: The pathway of protein synthesis and degradation in the cell. (A) Nascent polypeptide chain is converted into its native folded protein with the help of molecular chaperones. (B) Nascent polypeptide chain with a mutation (blue ball) folds into its native-like protein (or partial unfolded protein). (C) Mutant (or partial unfolded) protein may be re-recognized as imperfect proteins, leading to ubiquitination by E1 (ubiquitin activating enzyme), E2 (ubiquitin conjugating enzyme), and E3 (ubiquitin ligase). (D) Misfolded protein enters into the proteasome system with the help of the ubiquitin complex. (E) Misfolded protein is degraded into small peptide by proteasome and ubiquitin is regenerated. (F) Impaired proteasome system could not degrade the misfolded protein. (G) Native protein molecule is converted into misfolded structure, which is caused by destabilization of the α-helical structure and the simultaneous formation of the β-sheet structure. (H) Mutations accelerate protein misfolding. (I) Molecular chaperones facilitate to direct the misfolded proteins to the proteasomal pathway. (J) Misfolded monomers aggregate into dimer as initial building blocks for the formation of amyloid fibrils. (K) These building blocks further polymerize to form oligomers. (L) Molecular chaperones disaggregate the compact aggregates and develop native folded monomer. (M) Oligomers further form photofibrils. (N) Amyloid hypothesis. (O) Channel hypothesis.
